# TNFRSF10C
Organism: Homo sapiens
Protein name: Tumor necrosis factor receptor superfamily member 10C

Receptors in cell-cell communication lists:
HAVCR1 (Hepatitis A virus cellular receptor 1): listed by Cellinker (via LIANA)
TNFSF10 (Tumor necrosis factor ligand superfamily member 10): listed by HPMR (via LIANA); most lists have ligand and receptor the other way round